Events in order:
1. Molecular initiating event: Alkylation, DNA [molecular level]
2. Key event: Increase, Mutations [molecular level]
3. Key event: Inadequate DNA repair [cellular level]
4. Adverse outcome: Increase, Cancer [tissue level]

Causal links:
- Alkylation, DNA leads to Inadequate DNA repair (adjacent, evidence high, quantitative understanding moderate)
- Increase, Mutations leads to Increase, Cancer (non-adjacent, evidence moderate, quantitative understanding low)
- Alkylation, DNA leads to Increase, Mutations (non-adjacent, evidence high, quantitative understanding moderate)
- Alkylation, DNA leads to Increase, Cancer (non-adjacent, evidence moderate, quantitative understanding low)
- Inadequate DNA repair leads to Increase, Mutations (non-adjacent, evidence high, quantitative understanding moderate)

Taxa (evidence): Homo sapiens, Mus musculus
Life stages: All life stages (moderate)
Sex: Mixed (moderate)

Name: Alkylation of DNA leading to cancer 1
Adverse outcome pathway 139, AOP-Wiki. Short name: DNA alkylation -> cancer 1

Evidence for chemical initiation (Alkylation, DNA):
Alkylating agents are prototypical DNA-reactive compounds and have been extensively studied for decades (reviewed in Beranek 1990). The chemicals can be direct-acting electrophiles, or can be converted from non-reactive substances to reactive metabolites via metabolism. A prototypical alkylating agent is N-ethyl-N-nitrosourea (chemical formula C3H7N3O2) (ENU). ENU is rapidly absorbed following oral exposure and intraperitoneal injections and distributed widely across the tissues. ENU is unstable and readily reacts with somatic and germ cell DNA in mice, rats, flies and hamsters, to alkylate DNA. Very generally, mono-functional (referring to the transfer of a single alkyl group) alkylating agents include:
1. Alkyl sulfates: e.g., diethyl (DES) and dimethyl sulfate (DMS);
2. Alkyl alkanesulfonates: e.g., methyl (MMS) and ethyl methanesulfonate (EMS);
3. Nitrosamides: e.g., methyl (MNU) and ethyl nitrosourea (ENU), methyl- (MNNG) and ethyl-N'-nitro-N-nitrosoguanidine (ENNG), and the indirect-acting (i.e., requiring metabolic activation) dimethyl (DMN) and diethyl nitrosamines (DEN).
ENU is the most widely studied and understood alkylating agent and as such has been instrumental in contributing to the knowledgebase in this field. Immunohistochemistry studies clearly indicate the presence of alkylated DNA following exposure to ENU in both somatic cells and spermatogonia (Kamino et al. 1995; Seiler et al. 1997; van Zeeland et al. 1990).

Regulatory relevance (Increase, Cancer):
Cancer is a critical endpoint in human health risk assessment. It is embedded in regulatory frameworks for human health protection in many countries (see OSHA 2023 for examples of US regulations and European Parliament 2022 for examples of regulations in Europe).